heparan sulfate degradation (MetaCyc pathway)

4 reactions in ModelSEED biochemistry, ordered through shared intermediates.

1. HEPARIN <=> Sulfate + Unstaurated-Sugars
  heparin-sulfate eliminase, rxn18955; EC 4.2.2.8
2. Heparan-Sulfate <=> 4-deoxy-beta-L-erythro-hex-4-enopyranuronosyl-(1,4)-D-N-sulfoglucosamine
  unnamed reaction, rxn46263; EC 4.2.2.8
3. H2O + 4-deoxy-beta-L-erythro-hex-4-enopyranuronosyl-(1,4)-D-N-sulfoglucosamine <=> 5-Dehydro-4-deoxy-D-glucuronate + N-sulfo-D-glucosamine
  unnamed reaction, rxn48337; dG'0 -2.7 +/- 0.5 kcal/mol (eQuilibrator)
4. H2O + N-sulfo-D-glucosamine => Sulfate + GLUM
  2-desoxy-D-glucoside-2-sulphamate sulphohydrolase (sulphamate sulphohydrolase), rxn20237; EC 3.10.1.1

Classes: Glycosaminoglycan Degradation; Polysaccharide Degradation; Polymeric Compound Degradation; Carbohydrate Degradation; Degradation/Utilization/Assimilation